cis-4-hydroxycyclohexanecarboxylate dehydrogenase
Rhea reaction RHEA:79147

Enzyme classification: EC 1.1.1.438, cis-4-hydroxycyclohexanecarboxylate dehydrogenase
Equation: cis-4-hydroxycyclohexane-1-carboxylate + NAD(+) = 4-oxocyclohexane-1-carboxylate + NADH + H(+)
Left side:
- cis-4-hydroxycyclohexane-1-carboxylate: CHEBI:229701; formula C7H11O3, charge -1; SMILES O=C([O-])[C@H]1CC[C@@H](O)CC1
- NAD(+) [NAD(1−)]: CHEBI:57540; formula C21H26N7O14P2, charge -1; SMILES NC(=O)c1ccc[n+]([C@@H]2O[C@H](COP(=O)([O-])OP(=O)([O-])OC[C@H]3O[C@@H](n4cnc5c(N)ncnc54)[C@H](O)[C@@H]3O)[C@@H](O)[C@H]2O)c1
Right side:
- 4-oxocyclohexane-1-carboxylate [4-oxocyclohexanecarboxylate]: CHEBI:15777; formula C7H9O3, charge -1; SMILES O=C1CCC(C(=O)[O-])CC1
- NADH [NADH(2−)]: CHEBI:57945; formula C21H27N7O14P2, charge -2; SMILES NC(=O)C1=CN([C@@H]2O[C@H](COP(=O)([O-])OP(=O)([O-])OC[C@H]3O[C@@H](n4cnc5c(N)ncnc54)[C@H](O)[C@@H]3O)[C@@H](O)[C@H]2O)C=CC1
- H(+) [hydron]: CHEBI:15378; formula H, charge 1; SMILES [H+]
Reaction SMILES (left to right): O=C([O-])[C@H]1CC[C@@H](O)CC1.NC(=O)C1=CC=C[N+]([C@@H]2O[C@H](COP(=O)([O-])OP(=O)([O-])OC[C@H]3O[C@@H](N4C=NC5=C4N=CN=C5N)[C@H](O)[C@@H]3O)[C@@H](O)[C@H]2O)=C1>>O=C1CCC(C(=O)[O-])CC1.NC(=O)C1=CN([C@@H]2O[C@H](COP(=O)([O-])OP(=O)([O-])OC[C@H]3O[C@@H](N4C=NC5=C4N=CN=C5N)[C@H](O)[C@@H]3O)[C@@H](O)[C@H]2O)C=CC1.[H+]
Status: approved, chemically balanced.
Cross-references: MetaCyc RXN-24285

Enzymes curated in Swiss-Prot (1 proteins, 1 organisms):
- Sinomonas cyclohexanicum (Corynebacterium cyclohexanicum): chcB2, Cis-4-hydroxycyclohexanecarboxylate dehydrogenase (P0DXE1; physiological direction left-to-right; experimental; PMID:34583900)

Literature: PMID:34583900
